Curated chemical-gene interactions, Comparative Toxicogenomics Database
Organism: Oryctolagus cuniculus

Interactions in context:
- KCNJ10 protein results in increased transport of the compound (PMID 11788443)
- Adenosine Triphosphate affects the reaction [KCNJ8 protein results in increased transport of the compound] (PMID 11788443)
- Barium affects the reaction [KCNJ8 protein results in increased transport of the compound] (PMID 11788443)
- KCNJ8 protein results in increased transport of the compound (PMID 11788443)
- Taurine affects the reaction [KCNJ8 protein results in increased transport of the compound] (PMID 11788443)

Effects on cell and tissue processes:
- the compound inhibits the reaction [Trifluoperazine results in increased negative regulation of sequestering of calcium ion], in Muscle, Skeletal, Sarcoplasmic Reticulum, Intracellular Membranes (PMID 7673132)
- the compound inhibits the reaction [Cadmium results in decreased phosphatase activity], in Kidney Medulla (PMID 8393220)
- the compound results in increased proton transmembrane transport, in Colon, Membranes (PMID 3021724)
- the compound results in increased vasodilation, in Femoral Artery (PMID 1953605)

Compound: Potassium (MeSH D011188)
